# USP13 (ubiquitin specific peptidase 13)

Organism: Homo sapiens
Source: PhosphoSitePlus regulatory sites

Modified sites with a known effect (2):
- S114 phosphorylation: ALPKRRNsKIFLDLD | function: protein stabilization | note: induces AurB stabilization | PMID 32772043
- Y708 phosphorylation: EPLTMPGyGGAASAG | domain UCH | function: molecular association, regulation | process: carcinogenesis, induced; cell growth, induced; transcription, induced; signaling pathway regulation | protein binding: Myc (induced) | note: inhibits ubiquitination and stabilizes c-Myc, regulates CLK3/USP13/c-Myc signaling | PMID 32453420

Protein type: DEUBIQUITINASE; EC 3.4.19.12; Protease; Ubiquitin conjugating system; Ubiquitin-specific protease
UniProt: Q92995
